Organism: Clostridium perfringens (strain SM101 / Type A)

Member: Bifunctional protein GlmU, gene glmU (CPR_2499), UniProt Q0SQ61, EC 2.7.7.23, 2.3.1.157
  alpha-D-glucosamine 1-phosphate + acetyl-CoA = N-acetyl-alpha-D-glucosamine 1-phosphate + CoA + H(+) [RHEA:13725]
  N-acetyl-alpha-D-glucosamine 1-phosphate + UTP + H(+) = UDP-N-acetyl-alpha-D-glucosamine + diphosphate [RHEA:13509]
  Cofactors: Mg(2+)
  Location: Cytoplasm
  Function: Catalyzes the last two sequential reactions in the de novo biosynthetic pathway for UDP-N-acetylglucosamine (UDP-GlcNAc). The C-terminal domain catalyzes the transfer of acetyl group from acetyl coenzyme A to glucosamine-1-phosphate (GlcN-1-P) to produce N-acetylglucosamine-1-phosphate (GlcNAc-1-P), which is converted into UDP-GlcNAc by the transfer of uridine 5-monophosphate (from uridine 5-triphosphate), a reaction catalyzed by the N-terminal domain.
  Evidence for the pathway: by sequence model

Pathway: LPS lipid A biosynthesis (bacterial outer membrane biogenesis) in Clostridium perfringens (strain SM101 / Type A).
